Organism: Homo sapiens
Source: HPA subcellular, additional location

Members (8):
- CLDN23, CTXN1, LMCD1, PDLIM1, TES, TRIM38, VPS36, ZNF688

Category: Cell Junctions;Plasma membrane